A mathematical model


Rules and equations
- d(v1)/dt = (i - (ina(v1, m1, ha) + ikdr(v1, n1) + il(v1) + p0 * Isyn(v1, y2)) + eps * (ua1 - v1) / dx) / C
- d(v2)/dt = (i - (ina(v2, m2, hb) + ikdr(v2, n2) + il(v2) + p0 * Isyn(v2, y1)) + eps * (ub1 - v2) / dx) / C
- d(m1)/dt = am(v1) * (1 - m1) - bm(v1) * m1
- d(m2)/dt = am(v2) * (1 - m2) - bm(v2) * m2
- d(n1)/dt = an(v1) * (1 - n1) - bn(v1) * n1
- d(n2)/dt = an(v2) * (1 - n2) - bn(v2) * n2
- d(ha)/dt = ah(v1) * (1 - ha) - bh(v1) * ha
- d(hb)/dt = ah(v2) * (1 - hb) - bh(v2) * hb
- d(x1)/dt = (-x1 + 0.5 * (1 + tanh((v1 - thresh) / 3))) / taur
- d(x2)/dt = (-x2 + 0.5 * (1 + tanh((v2 - thresh) / 3))) / taur
- d(y1)/dt = (-y1 + x1) / taud
- d(y2)/dt = (-y2 + x2) / taud
- d(ua1)/dt = ((lambda / dx)^2 * (ua2 - 2 * ua1 + v1) - Ild(ua1) - Ih(ua1, ha1) - p1 * Isyn(ua1, y2) / gld) / tau
- d(ub1)/dt = ((lambda / dx)^2 * (ub2 - 2 * ub1 + v2) - Ild(ub1) - Ih(ub1, hb1) - p1 * Isyn(ub1, y1) / gld) / tau
- (variable not named in the file) = amphi * (v - amhalf) / (1 - exp((-(v - amhalf)) / amwidth))
- (variable not named in the file) = bmphi * exp((-(v - bmhalf)) / bmwidth)
- (variable not named in the file) = ahphi * exp((-(v - ahhalf)) / ahwidth)
- (variable not named in the file) = bhphi / (1 + exp((-(v - bhhalf)) / bhwidth))
- (variable not named in the file) = anphi * (v - anhalf) / (1 - exp((-(v - anhalf)) / anwidth))
- (variable not named in the file) = bnphi * exp((-(v - bnhalf)) / bnwidth)
- (variable not named in the file) = gna * m^3 * h * (v - Ena)
- (variable not named in the file) = gkdr * n^4 * (v - Ek)
- (variable not named in the file) = gl * (v - El)
- (variable not named in the file) = gsyn * y * (v - Esyn)
- (variable not named in the file) = 1 / (1 + exp((-(V - Vp)) / Vsp))
- (variable not named in the file) = gnad * y * (V - Ena) / gld
- (variable not named in the file) = V - El
- ua51 = (c1 + b1 * ua50 / dx) / (a1 + b1 / dx)
- ub51 = (c1 + b1 * ub50 / dx) / (a1 + b1 / dx)
- prc = t0 - t

Functions
- max(x, y) = {x if x > y; otherwise y}
- min(x, y) = {x if x < y; otherwise y}
- heav(x) = {0 if x < 0; 0.5 if x = 0; 1 if x > 0}

Parameters
Ek = -77; Ena = 50; El = -54.4; gl = 0.3; gkdr = 36; gna = 120; i = 11; C = 1; amphi = 0.1; amhalf = -40; amwidth = 10; bmphi = 4
bmhalf = -65; bmwidth = 18; ahphi = 0.07; ahhalf = -65; ahwidth = 20; bhphi = 1; bhhalf = -35; bhwidth = 10; anphi = 0.01; anhalf = -55; anwidth = 10; bnphi = 0.125
bnhalf = -65; bnwidth = 80; taur = 1; taud = 3; thresh = -30; x1 = 0.001; y1 = 0.001; x2 = 0.001; y2 = 0.001; gsyn = 0.1; Esyn = 0; Vp = -50
Vsp = 9; gnad = 0.02; gld = 0.1; taupna = 10; lambda = 1; tau = 10; dx = 0.1; c1 = 0; a1 = 0; b1 = 1; c0 = 0; a0 = 0
b0 = 1; eps = 0.025; sigma = 0.05; t0 = 14.45; v1; v2; m1; m2; n1; n2; ha; hb
ua1; ub1

This is TypeIISomaCablePairFig2.ode (SBML model, repository matthiaskoenig/sbmlutils).



XPP model
This model was converted from XPP ode format to SBML using sbmlutils-0.1.5a6.
# Soma is Hodgkin Huxley
p Ek=-77,Ena=50, El=-54.4 p gl=.3,gkdr=36,gna=120 p i=11 p C=1.
p amphi=.1,amhalf=-40,amwidth=10 p bmphi=4,bmhalf=-65,bmwidth=18 p ahphi=0.07,ahhalf=-65,ahwidth=20 p bhphi=1,bhhalf=-35,bhwidth=10 p anphi=.01,anhalf=-55,anwidth=10 p bnphi=.125,bnhalf=-65,bnwidth=80
# functions am(v)=amphi*(v-amhalf)/(1-exp(-(v-amhalf)/amwidth)) bm(v)=bmphi*exp(-(v-bmhalf)/bmwidth) ah(v)=ahphi*exp(-(v-ahhalf)/ahwidth) bh(v)=bhphi/(1+exp(-(v-bhhalf)/bhwidth)) an(v)=anphi*(v-anhalf)/(1-exp(-(v-anhalf)/anwidth)) bn(v)=bnphi*exp(-(v-bnhalf)/bnwidth)
#currents ina(v,m,h)=gna*m^3*h*(v-Ena) ikdr(v,n)=gkdr*n^4*(v-Ek) il(v)=gl*(v-El) Isyn(v,y)=gsyn*y*(v-Esyn)
#diff. equ.
v1'=(i-(ina(v1,m1,ha)+ikdr(v1,n1)+il(v1)+p0*Isyn(v1,y2))+eps*(ua1-v1)/dx)/C v2'=(i-(ina(v2,m2,hb)+ikdr(v2,n2)+il(v2)+p0*Isyn(v2,y1))+eps*(ub1-v2)/dx)/C m1'=am(v1)*(1-m1)-bm(v1)*m1 m2'=am(v2)*(1-m2)-bm(v2)*m2 n1'=an(v1)*(1-n1)-bn(v1)*n1 n2'=an(v2)*(1-n2)-bn(v2)*n2 ha'=ah(v1)*(1-ha)-bh(v1)*ha hb'=ah(v2)*(1-hb)-bh(v2)*hb
## synapse parameter taur=1,taud=3,thresh=-30 x1'=(-x1+.5*(1+tanh((v1-thresh)/3.0)))/taur x2'=(-x2+.5*(1+tanh((v2-thresh)/3.0)))/taur y1'=(-y1+x1)/taud y2'=(-y2+x2)/taud init x1=.001, y1=.001,x2=.001, y2=.001 p gsyn=.1, Esyn=0
p Vp=-50, Vsp=9, gnad=0.02, gld=.1, taupna=10
# !!!! the cable is passive if gnad=0 !!!!
pinfd(V)=1/(1+exp(-(V-Vp)/Vsp)) Ih(V,y)=gnad*y*(V-Ena)/gld Ild(V)=V-El
ha[1..50]'=(pinfd(ua[j])-ha[j])/taupna hb[1..50]'=(pinfd(ub[j])-hb[j])/taupna # NOT TO CONFUSE WITH h GATE IN SOMA!!
# cable equation
ua1'=((lambda/dx)^2*(ua2-2*ua1+v1)-Ild(ua1)-Ih(ua1,ha1)-p1*Isyn(ua1,y2)/gld)/tau ua[2..50]'= ((lambda/dx)^2*(ua[j+1]-2*ua[j]+ua[j-1])-Ild(ua[j])-Ih(ua[j],ha[j]) -p[j]*Isyn(ua[j],y2)/gld )/tau ua51=(c1+b1*ua50/dx)/(a1+b1/dx)
ub1'=((lambda/dx)^2*(ub2-2*ub1+v2)-Ild(ub1)-Ih(ub1,hb1)-p1*Isyn(ub1,y1)/gld)/tau ub[2..50]'= ((lambda/dx)^2*(ub[j+1]-2*ub[j]+ub[j-1])-Ild(ub[j])-Ih(ub[j],hb[j])-p[j]*Isyn(ub[j],y1)/gld )/tau ub51=(c1+b1*ub50/dx)/(a1+b1/dx)
par lambda=1,tau=10,dx=.1,c1=0,a1=0,b1=1,c0=0,a0=0,b0=1,eps=.025
#pulse(t)=heav(t)*heav(sigma-t) par sigma=.05 par t0=14.45 aux prc=t0-t
p p[0..50]=0
@ total=300,xlo=0,xhi=300,ylo=-100,yhi=60,dt=0.05,bounds=10000000
d
This file has been produced by sbmlutils.
Copyright © 2017 Matthias Koenig
Redistribution and use of any part of this model, with or without modification, are permitted provided that the following conditions are met:
Redistributions of this SBML file must retain the above copyright notice, this list of conditions and the following disclaimer.
Redistributions in a different form must reproduce the above copyright notice, this list of conditions and the following disclaimer in the documentation and/or other materials provided with the distribution.